A KEGG ortholog group

Pathways:
  ABC transporters (map02010)

Functional classification:
  KEGG Orthology (KO) > Brite Hierarchies > Protein families: genetic information processing > Chromosome and associated proteins
  KEGG Orthology (KO) > Brite Hierarchies > Protein families: signaling and cellular processes > Transporters
  Chromosome and associated proteins > Prokaryotic type > Chromosome partitioning proteins > Divisome proteins
  Transporters > ABC transporters, prokaryotic type > ABC-2 type and other transporters > Cell division transporter

The ortholog described above: cell division transport system permease protein
KEGG ortholog K09811
Symbol: ftsX

Genes in model organisms:
  Escherichia coli K-12 MG1655: ftsX
  Bacillus subtilis subsp. subtilis 168: ftsX
  Mycobacterium tuberculosis H37Rv: ftsX
  Pseudomonas aeruginosa PAO1: ftsX

Cross-references:
  COG: COG2177
  TC: 3.A.1.140

References:
  de Leeuw E et al. Molecular characterization of Escherichia coli FtsE and FtsX. Mol Microbiol 31:983-93 (1999) doi:10.1046/j.1365-2958.1999.01245.x
